# References for The Pore-forming Toxin, TisB (TisB) Family (TC 1.C.103)

Cayron, J., T. Oms, T. Schlechtweg, S. Zedek, and L. Van Melderen. (2024). TisB protein is the single molecular determinant underlying multiple downstream effects of ofloxacin in. Sci Adv 10: eadk1577.
Dörr, T., M. Vulić, and K. Lewis. (2010). Ciprofloxacin causes persister formation by inducing the TisB toxin in Escherichia coli. PLoS Biol 8: e1000317.
Gurnev, P.A., R. Ortenberg, T. Dörr, K. Lewis, and S.M. Bezrukov. (2012). Persister-promoting bacterial toxin TisB produces anion-selective pores in planar lipid bilayers. FEBS Lett. 586: 2529-2534.
Harms, A., E. Maisonneuve, and K. Gerdes. (2016). Mechanisms of bacterial persistence during stress and antibiotic exposure. Science 354:.
Leinberger, F.H., L. Cassidy, D. Edelmann, N.E. Schmid, M. Oberpaul, P. Blumenkamp, S. Schmidt, A. Natriashvili, M.H. Ulbrich, A. Tholey, H.-.G. Koch, and B.A. Berghoff. (2024). Protein aggregation is a consequence of the dormancy-inducing membrane toxin TisB in. mSystems 9: e0106024.
Lewis, K. (2010). Persister cells. Annu. Rev. Microbiol. 64: 357-372.
Steinbrecher, T., S. Prock, J. Reichert, P. Wadhwani, B. Zimpfer, J. Bürck, M. Berditsch, M. Elstner, and A.S. Ulrich. (2012). Peptide-Lipid Interactions of the Stress-Response Peptide TisB That Induces Bacterial Persistence. Biophys. J. 103: 1460-1469.
Su, W.L., M.F. Bredèche, S. Dion, J. Dauverd, B. Condamine, A. Gutierrez, E. Denamur, and I. Matic. (2022). TisB Protein Protects Escherichia coli Cells Suffering Massive DNA Damage from Environmental Toxic Compounds. mBio 13: e0038522.
Unoson, C. and E.G. Wagner. (2008). A small SOS-induced toxin is targeted against the inner membrane in Escherichia coli. Mol. Microbiol. 70: 258-270.
Wagner EG. and Unoson C. (2012). The toxin-antitoxin system tisB-istR1: Expression, regulation, and biological role in persister phenotypes. RNA Biol. 9(12):1513-9.